Mammalian base excision repair and single-strand break repair pathways
Base excision repair: contribution to tumorigenesis and target in anticancer treatment paradigms. Jennifer L. Illuzzi, et al. Curr Med Chem. ;19(23):3922-3936. PMC4537170, F1

The mammalian base excision repair and single-strand break repair pathways. Base excision repair (BER) begins by the removal of the damaged base by a monofunctional or bifunctional DNA glycosylase to leave an AP site (AP). After excision by a monofunctional glycosylase, APE1 cleaves the DNA backbone 5′ of the AP site. Base excision by a bifunctional DNA glycosylase is followed by incision 3′ to the AP site by either β- or β,δ-elimination via intrinsic 3′-AP lyase activity of NTH1, OGG1, or NEIL1. The 3′ or 5′ ends then undergo end processing by POLβ, APE1, or PNKP, depending on the obstructive termini. PARP1 recognizes such single-strand breaks, and end processing may utilize other factors such as TDP1 or APTX. After end processing, the BER pathway diverges into two sub-pathways: short-patch or long-patch. In short-patch BER, the single-nucleotide gap is repaired by POLβ in coordination with the scaffold protein/ligase complex of XRCC1/LIG3α. In long-patch BER, following strand-displacement synthesis of 2–13 nucleotides by POLβ and/or Polδ/ε (aided by PCNA and RFC), the 5′-DNA flap is removed by FEN1 and the backbone is subsequently ligated by LIG1. See text for additional details.

Automatic matches of the figure's words to Homo sapiens gene names (unchecked): MPG, NEIL1, POLB, PNKP, PCNA, XRCC1, POLE, LIG3, FEN1, LIG1
